modE regulon
Escherichia coli K-12 MG1655, CoryneRegNet 7

Regulator gene: b0761, DNA-binding transcriptional dual regulator ModE

Activated targets (31):
Operon starting at b2725
  - hycG (b2719), hydrogenase 3: experimental (RegulonDB)
  - hycB (b2724), hydrogenase 3: experimental (RegulonDB)
  - hycC (b2723), hydrogenase 3 membrane subunit HycC: experimental (RegulonDB)
  - hycF (b2720), hydrogenase 3: experimental (RegulonDB)
  - hycH (b2718), formate hydrogenlyase assembly protein: experimental (RegulonDB)
  - hycE (b2721), hydrogenase 3 large subunit: experimental (RegulonDB)
  - hycA (b2725), regulator of the transcriptional regulator FhlA: site GGCGATATGCACGAAATAACCCTC, experimental (RegulonDB)
  - hycI (b2717), hydrogenase 3 maturation protease: experimental (RegulonDB)
  - hycD (b2722), hydrogenase 3 membrane subunit HycD: experimental (RegulonDB)
Operon starting at b2208
  - ccmF (b2196), holocytochrome c synthase CcmF component: experimental (RegulonDB)
  - ccmC (b2199), cytochrome c maturation protein C: experimental (RegulonDB)
  - napG (b2205), ferredoxin-type protein NapG: experimental (RegulonDB)
  - ccmG (b2195), thiol:disulfide oxidoreductase CcmG: experimental (RegulonDB)
  - ccmB (b2200), cytochrome c maturation protein B: experimental (RegulonDB)
  - ccmD (b2198), cytochrome c maturation protein D: experimental (RegulonDB)
  - ccmA (b2201), cytochrome c maturation protein A: experimental (RegulonDB)
  - napH (b2204), ferredoxin-type protein NapH: experimental (RegulonDB)
  - napA (b2206), periplasmic nitrate reductase subunit NapA: experimental (RegulonDB)
  - napF (b2208), ferredoxin-type protein: site GGTTATAAATATATTTATATAGCG, experimental (RegulonDB)
  - napD (b2207), NapA signal peptide-binding chaperone NapD: experimental (RegulonDB)
  - napC (b2202), periplasmic nitrate reductase cytochrome c protein: experimental (RegulonDB)
  - napB (b2203), periplasmic nitrate reductase cytochrome c550 protein: experimental (RegulonDB)
  - ccmE (b2197), periplasmic heme chaperone: experimental (RegulonDB)
  - ccmH (b2194), holocytochrome c synthase CcmH component: experimental (RegulonDB)
Operon starting at b0781
  - moaA (b0781), GTP 3',8'-cyclase: site CGCTATATACATGATTACATAGCG, experimental (RegulonDB)
  - moaC (b0783), cyclic pyranopterin monophosphate synthase: experimental (RegulonDB)
  - moaE (b0785), molybdopterin synthase catalytic subunit: experimental (RegulonDB)
  - moaB (b0782), protein MoaB: experimental (RegulonDB)
  - moaD (b0784), molybdopterin synthase sulfur carrier subunit: experimental (RegulonDB)
Operon starting at b1222
  - narL (b1221), DNA-binding transcriptional dual regulator NarL: experimental (RegulonDB)
  - narX (b1222), sensor histidine kinase NarX: site AGCTACAGACACTAAGGTGGCAGA, experimental (RegulonDB)

Repressed targets (15):
Operon starting at b1243
  - oppA (b1243), oligopeptide ABC transporter periplasmic binding protein: experimental (RegulonDB)
  - oppD (b1246), murein tripeptide ABC transporter/oligopeptide ABC transporter ATP binding subunit OppD: experimental (RegulonDB)
  - oppB (b1244), murein tripeptide ABC transporter/oligopeptide ABC transporter inner membrane subunit OppB: experimental (RegulonDB)
  - oppC (b1245), murein tripeptide ABC transporter/oligopeptide ABC transporter inner membrane subunit OppC: experimental (RegulonDB)
  - oppF (b1247), murein tripeptide ABC transporter/oligopeptide ABC transporter ATP binding subunit OppF: experimental (RegulonDB)
Operon starting at b0763
  - modC (b0765), molybdate ABC transporter ATP binding subunit: experimental (RegulonDB)
  - modB (b0764), molybdate ABC transporter membrane subunit: experimental (RegulonDB)
  - modA (b0763), molybdate ABC transporter periplasmic binding protein: site CGTTATATTGTCGCCTACATAACG, experimental (RegulonDB)
Operon starting at b4381
  - deoB (b4383), phosphopentomutase: experimental (RegulonDB)
  - deoC (b4381), deoxyribose-phosphate aldolase: site GTGATGTGTATCGAAGTGTGTTGC, experimental (RegulonDB)
  - deoA (b4382), thymidine phosphorylase: experimental (RegulonDB)
  - deoD (b4384), purine nucleoside phosphorylase: experimental (RegulonDB)
Operon starting at b0894
  - dmsC (b0896), dimethyl sulfoxide reductase subunit C: experimental (RegulonDB)
  - dmsA (b0894), dimethyl sulfoxide reductase subunit A: site TCGATGTATACAAGCCTATATAGC, experimental (RegulonDB)
  - dmsB (b0895), dimethyl sulfoxide reductase subunit B: experimental (RegulonDB)
